# Trp_leader regulon

Organism: Thermotoga lettingae TMO
Source: RegPrecise 3
Regulator type: RNA regulatory element
Size: 1 genes in 1 operons
Method: comparative genomics reconstruction; positions are relative to the first gene's start codon

Regulated operons:
- trpB. Element: CATGTGGTGGTGGTA... at -125 (score 24.7). Genes: trpB (Tlet_1887): Tryptophan synthase beta chain like (EC 4.2.1.20).

Biological process: Tryptophan biosynthesis
Regulator family: RF00513
Regulog: Trp_leader - Thermotogales
